Pathway figure: MAPK signaling pathway
Paper: Microarray Technology Reveals Potentially Novel Genes and Pathways Involved in Non-Functioning Pituitary Adenomas. X Qiao, et al. Balkan J Med Genet. 2016 Dec 1;19(2):5-16. PMC5343325, F2
Automatic matches of the figure's words to Homo sapiens gene names (unchecked): BDNF, MPI, SRF, MOS, NF1, FLNA, EVL, TNF, TRAF2, FAS, DAXX, MAX, CD14, TAB2, ECSIT, NLK

Caption: The MAPK signaling pathway. Genes down-regulated in NFPAs are shown in green, while up-regulated genes are in red.
